Relations of Homo sapiens IFNK in Comparative Toxicogenomics Database, through Pathway Commons

IFNK is affected by 2,3,7,8-tetrachlorodibenzodioxine [PMID 23152189]; Lactic Acid [PMID 30851411]; curcumin [PMID 18421014]; methylarsonous acid [PMID 23876855]; sodium arsenite [PMID 23876855]; valproic acid [PMID 29154799].